# Six2 (sine oculis-related homeobox 2)

Organism: Mus musculus
Source: TRRUST v2
Content: regulatory links found by sentence-based text mining and checked by hand

Activated targets (1):
- Zeb2 (zinc finger E-box binding homeobox 2): PMID 25348955

Targets, direction not stated (4):
- Fgf8 (fibroblast growth factor 8): PMID 22902740
- Gdnf (glial cell line derived neurotrophic factor): PMID 15327782
- Osr1 (odd-skipped related transcription factor 1): PMID 24598167
- Wnt4 (WNT family member 4): PMID 22902740
